Organism: Homo sapiens
EC: 3.6.1.12
Specific function: Hydrolyzes deoxynucleoside triphosphates (dNTPs) to the corresponding nucleoside monophosphates. Has a strong preference for modified dCTP. Activity is highest with 5-iodo-dCTP, followed by 5-bromo-dCTP, unmodified dCTP, 5-methyl-dCTP and 5-chloro-dCTP. Hydrolyzes 2-chloro-dATP and 2-hydroxy-dATP with lower efficiency, and has even lower activity with unmodified dATP, dTTP and dUTP (in vitro). Does not hydrolyze ATP, UTP, ITP, GTP, dADP, dCDP or dGTP. May protect DNA or RNA against the incorporation of non-canonical nucleotide triphosphates. May protect cells against inappropriate methylation of CpG islands by DNA methyltransferases (By similarity).
Domains: MazG (PF03819)

Associated metabolites
dCTP; Water; dCMP; Pyrophosphate

Gene Ontology
Biological process: nucleoside triphosphate catabolic process; protein homotetramerization
Cellular component: cytosol
Molecular function: magnesium ion binding; dCTP diphosphatase activity; nucleoside-triphosphate diphosphatase activity; pyrimidine deoxyribonucleotide binding

Protein: dCTP pyrophosphatase 1 (gene DCTPP1, UniProt Q9H773, HMDBP11655, locus 16p11.2); also called Deoxycytidine-triphosphatase 1, RS21C6, XTP3-transactivated gene A protein, dCTPase 1